UDP-2-acetamido-2,6-dideoxy-alpha-D-glucose
KEGG compound C22262
Also called: UDP-N-acetyl-alpha-D-quinovosamine; UDP-N-acetyl-6-deoxy-alpha-D-glucosamine; UDP-D-QuiNAc

Properties
Formula: C17H27N3O16P2
Exact mass: 591.0867
Mol weight: 591.35

Reactions
UDP-2-acetamido-4-dehydro-2,6-dideoxyglucose + NADPH + H+ <=> UDP-2-acetamido-2,6-dideoxy-alpha-D-glucose + NADP+ (R12556, EC 1.1.1.426, 1.1.1.-)
UDP-2-acetamido-4-dehydro-2,6-dideoxyglucose + NADH + H+ <=> UDP-2-acetamido-2,6-dideoxy-alpha-D-glucose + NAD+ (R12760, EC 1.1.1.426)

Pathways
O-Antigen nucleotide sugar biosynthesis (map00541)
Metabolic pathways (map01100)
Biosynthesis of nucleotide sugars (map01250)

Modules
UDP-QuiNAc biosynthesis, UDP-GlcNAc => UDP-QuiNAc (M01009)

Classification
Nucleotide sugars [br08020.html] > Monosaccharides vs nucleotides

Cross-references
PubChem: 433774481
